MNXR204686: reaction in the MetaNetX namespace

Reaction: 3 S-adenosyl-L-homocysteine + 3 H(+) + O2 + Tacrolimus = 3 S-adenosyl-L-methionine + 31-O-Desmethyl,19-Hydroxy,37, 39-Epoxy-tacrolimus
Mass and charge balanced.
Compounds:
- S-adenosyl-L-homocysteine (MNXM1102167; chebi:57856), C14H20N6O5S, charge 0, SMILES NC1=NC=NC2=C1N=CN2[C@@H]1O[C@H](CSCC[C@H]([NH3+])C(=O)[O-])[C@@H](O)[C@H]1O
- H(+) (MNXM1; mnx:PROTON), H, charge 1, SMILES [H+]
- O2 (MNXM735438; chebi:15379), O2, charge 0, SMILES O=O
- Tacrolimus (MNXM737804; hmdb:HMDB0015002), C44H69NO12, charge 0, SMILES C=CC[C@@H]1/C=C(/C)C[C@H](C)C[C@H](OC)[C@H]2O[C@@](O)(C(=O)C(=O)N3CCCC[C@H]3C(=O)O[C@H](/C(C)=C/[C@@H]3CC[C@@H](O)[C@H](OC)C3)[C@H](C)[C@@H](O)CC1=O)[C@H](C)C[C@@H]2OC
- S-adenosyl-L-methionine (MNXM1363767; chebi:59789), C15H23N6O5S, charge 1, SMILES C[S+](CC[C@H]([NH3+])C(=O)[O-])C[C@H]1O[C@@H](N2C=NC3=C2N=CN=C3N)[C@H](O)[C@@H]1O
- 31-O-Desmethyl,19-Hydroxy,37, 39-Epoxy-tacrolimus (MNXM744698; biggM:epoxtac), C41H63NO14, charge 0, SMILES COC1CC(C)C2C=C3CC(O)(CC(O)C(C)C(/C(C)=C/C4CCC(O)C(O)C4)OC(=O)C4CCCCN4C(=O)C(=O)C4(O)OC1C(O)CC4C)OCC3CO2

The same reaction in each source database:
- VMH EPOXTAChr: 3 S-Adenosyl-L-homocysteine + O2 + 3 h + Tacrolimus => 3 S-Adenosyl-L-methionine + 31-O-Desmethyl,19-Hydroxy,37, 39-Epoxy-tacrolimus
